Reaction: GDP-N-formyl-alpha-D-perosamine + a tetrahydrofolate = GDP-alpha-D-perosamine + an N10-formyltetrahydrofolate
Not balanced or not checked.
Compounds:
- GDP-N-formyl-alpha-D-perosamine (MNXM1129570; chebi:176524), C17H24N6O15P2, charge -2, SMILES C[C@H]1O[C@H](OP(=O)([O-])OP(=O)([O-])OC[C@H]2O[C@@H](N3C=NC4=C3N=C(N)NC4=O)[C@H](O)[C@@H]2O)[C@@H](O)[C@@H](O)[C@@H]1NC=O
- a tetrahydrofolate (MNXM13027; metacycM:THF-GLU-N), C19H21N7O5*, charge -1, SMILES [*]C(=O)CC[C@H](NC(=O)C1=CC=C(NC[C@H]2CNC3=C(N2)C(=O)NC(N)=N3)C=C1)C(=O)[O-]
- GDP-alpha-D-perosamine (MNXM18025; chebi:73996), C16H25N6O14P2, charge -1, SMILES C[C@H]1O[C@H](OP(=O)([O-])OP(=O)([O-])OC[C@H]2O[C@@H](N3C=NC4=C3N=C(N)NC4=O)[C@H](O)[C@@H]2O)[C@@H](O)[C@@H](O)[C@@H]1[NH3+]
- an N10-formyltetrahydrofolate (MNXM8615; metacycM:FORMYL-THF-GLU-N), C20H21N7O6*, charge -1, SMILES [*]C(=O)CC[C@H](NC(=O)C1=CC=C(N(C=O)C[C@H]2CNC3=C(N2)C(=O)NC(N)=N3)C=C1)C(=O)[O-]

The same reaction in each source database:
- MetaCyc: an N10-formyltetrahydrofolate + GDP-alpha-D-perosamine => a tetrahydrofolate + GDP-N-formyl-alpha-D-perosamine + H+

Names: GDP-perosamine N-formyltransferase
EC numbers: 2.1.2.14 (GDP-perosamine N-formyltransferase)
Source identifiers: MetaCyc RXN-22422
MetaNetX MNXR193903
